Dim light signaling mediated by RHO photoreceptor via G-alpha-t (transducin)_Visual perception (Human)
Organism: Homo sapiens
Type: Gene Ontology causal activity model
GO:7770030
Gene products: CNGA1, CNGB1, GNAT1, PDE6A, PDE6B, PDE6G, RHO

Activities:
1. intracellularly cGMP-activated cation channel activity, enabled by intracellular cyclic nucleotide activated cation channel complex (made of CNGA1, CNGB1) [GO_REF:0000024]
   sodium(1+) (located in extracellular region) + calcium(2+) (located in extracellular region) => sodium(1+) (located in cytoplasmic side of plasma membrane) + calcium(2+) (located in cytoplasmic side of plasma membrane)
   occurs in: photoreceptor outer segment membrane (part of retinal rod cell) [GO_REF:0000024]
   part of: visual perception [PMID 11379879, PMID 7479749]
   small-molecule activator (+): 3',5'-cyclic GMP(1-)

2. G protein-coupled photoreceptor activity, enabled by RHO [GO_REF:0000024]
   input: GNAT1 [GO_REF:0000024]
   occurs in: rod photoreceptor disc membrane (part of retinal rod cell) [PMID 25664179]
   part of: transducin-mediated opsin signaling pathway (part of absorption of visible light (part of visual perception)) [GO_REF:0000024]
   small-molecule activator (+): all-trans-retinal
   directly positively regulates (+) step 3 (GNAT1 G protein activity) [PMID 31097585]

3. G protein activity, enabled by GNAT1 [GO_REF:0000024]
   occurs in: rod photoreceptor disc membrane (part of retinal rod cell) [GO_REF:0000024]
   part of: transducin-mediated opsin signaling pathway (part of visual perception) [GO_REF:0000024]
   directly negatively regulates (-) step 4 (PDE6G enzyme inhibitor activity) [PMID 33762731]

4. enzyme inhibitor activity, enabled by PDE6G (part of rod photoreceptor phosphodiesterase 6 complex) [GO_REF:0000024]
   occurs in: rod photoreceptor disc membrane (part of retinal rod cell) [GO_REF:0000024]
   part of: transducin-mediated opsin signaling pathway (part of visual perception) [GO_REF:0000024]
   directly negatively regulates (-) step 5 (rod photoreceptor phosphodiesterase 6 complex 3',5'-cyclic-GMP phosphodiesterase activity)

5. 3',5'-cyclic-GMP phosphodiesterase activity, enabled by rod photoreceptor phosphodiesterase 6 complex (made of PDE6A, PDE6B) [PMID 20940301]
   3',5'-cyclic GMP(1-) => guanosine 5'-monophosphate(2-) [PMID 20940301]
   occurs in: rod photoreceptor disc membrane (part of retinal rod cell) [PMID 20940301]
   part of: transducin-mediated opsin signaling pathway (part of visual perception) [GO_REF:0000024]